ins-29
Organism: Caenorhabditis elegans

Receptors in cell-cell communication lists:
1. daf-2 (Insulin-like receptor): listed by Armingol 2022; Insulin signaling; secreted; ILP to IGFR; literature supported